Organism: Escherichia coli K-12 MG1655
Location: Cell inner membrane; Multi-pass membrane protein
General function: Involved in amino acid transport
Specific function: Conducts the efflux of threonine

Metabolites:
Hydrogen ion; L-Threonine

Gene Ontology:
Component: cell part; integral to membrane; intrinsic to membrane; membrane; membrane part
Process: amine transport; amino acid transport; establishment of localization; transport

References:
PMID 9278503, PMID 15919996, PMID 1379743, PMID 16738553, PMID 3027506, PMID 16397293, PMID 10386596

Protein: Threonine efflux protein (rhtC, b3823, UniProt P0AG38)